A compound

Properties
  Formula: C3H4N2O5
  Exact mass: 148.0120
  Mol weight: 148.07

Reactions
  1-Carboxybiuret + H2O <=> this compound + Ammonia (R12333, EC 3.5.1.131)
  this compound <=> Urea-1-carboxylate + CO2 (R12334)

Pathways
  Atrazine degradation (map00791)
  Metabolic pathways (map01100)
  Microbial metabolism in diverse environments (map01120)

The compound described above: Urea-1,3-dicarboxylate
KEGG compound C22085

Cross-references
  PubChem: 384585143
